MNXR195338: reaction in the MetaNetX namespace

Reaction: HTDDEMTP-pY-VATR + phosphate = HTDDEM-pT-P-pY-VATR + H2O
Not balanced or not checked.
Compounds:
- HTDDEMTP-pY-VATR (MNXM1137626; sabiorkM:32555)
- phosphate (MNXM9; chebi:43474), HO4P, charge -2, SMILES [H]OP(=O)([O-])[O-]
- HTDDEM-pT-P-pY-VATR (MNXM1137627; sabiorkM:32556)
- H2O (WATER; mnx:WATER), H2O, charge 0, SMILES [H]O[H]
EC numbers: 4.2.3

The same reaction in each source database:
- SABIO-RK 15986: H2O + HTDDEM-pT-P-pY-VATR = Phosphate + HTDDEMTP-pY-VATR
